Atherosclerotic plaques
Organism: Homo sapiens
Source: UniProt tissue, tissue

Members (3):
- CX3CR1, GPR132, SCUBE1